iCstr1115FB23 (BioModels MODEL2304270002): Monobactam biosynthesis
Organism: Corynebacterium striatum
2 reactions and 3 genes.

- L-Aspartate + ATP ⇌ 4-Phospho-L-aspartate + ADP in the default. Aspartate kinase (EC 2.7.2.4), encoded by I6I72_RS06190 [I6I72_06190]. Rhea 23776, 23777; KEGG R00480; MetaNetX MNXR96085.
- ATP + H+ + Sulfate → Adenosine 5'-phosphosulfate + Diphosphate in the default. Sulfate adenylyltransferase (EC 2.7.7.4), encoded by cysD [I6I72_08825] and I6I72_RS08830 [I6I72_08830]. Rhea 18133, 18134; KEGG R00529; MetaNetX MNXR104240.

Genes: I6I72_RS06190, cysD, I6I72_RS08830